Hyperhomocysteinemia results from and promotes hepatocellular carcinoma via CYP450 metabolism by CYP2J2 DNA methylation
Hyperhomocysteinemia results from and promotes hepatocellular carcinoma via CYP450 metabolism by CYP2J2 DNA methylation. Donghong Zhang, et al. Oncotarget. 2017 Feb 28;8(9):15377-15392. PMC5362492, F8

Elevated Hcy level induces the accumulation of S-adenosyl homocysteine (SAH), which demethylates SP1 and AP1 (c-Jun/c-Fos) binding motifs on the CYP2J2 promoter via the ERK1/2 pathway. Combined effects increase CYP2J2 transcriptional activation and endogenous EET synthesis and promote primary tumor growth and metastasis.
